Pathway figure: Schematic representation of various processes during seed filling stage in both monocot (top left) as well as dicot (top right) plants
Paper: Drought or/and Heat-Stress Effects on Seed Filling in Food Crops: Impacts on Functional Biochemistry, Seed Yields, and Nutritional Quality. Akanksha Sehgal, et al. Front Plant Sci. 2018;9:1705. PMC6277783, F2
Possible Homo sapiens genes, matched automatically to the figure's text: SI, HP, GLC1P, GK6P, GPT, PEPC

Caption: Schematic representation of various processes during seed filling stage in both monocot (top left) as well as dicot (top right) plants. The import and metabolism of sucrose is depicted in the figure. Sucrose enters the seed coat via the chalazal vein. During the pre-storage phase, sucrose is degraded through the catalytic action of cell-wall bound invertase, when the invertase activity is high leading to high ratio of hexoses to sucrose promoting growth via cell division. During storage phase of development, the invertase activity is low, so sucrose is taken up directly by the cotyledons. A low ratio of hexoses: sucrose promotes differentiation and storage product synthesis. Sucrose metabolism in the cotyledons is catalyzed by a cycle of synthesis and breakdown via sucrose-phosphate synthase and sucrose synthase. The figure also explains the translocation of sucrose and other nutrients from source (endosperm/cotyledon) to sink (embryo) during developmental stages of seed. Carbon, nitrogen, phosphorus, and other minerals, produced from the hydrolysis of stored nutrients in endosperm/cotyledon are transported to the embryo for its growth, and mobilized toward assimilate-transport pathway into developing seeds, and toward the starch and sucrose synthesis pathway. C, Carbon; N, nitrogen; P, phosphorus; K, potassium; SUT, sucrose transporter; AAP, amino acids protein; PEPC, AK, PEP carboxylase and/or aspartate kinase; AGP, ADP glucose pyro-phosphorylase; GPT, plastidic glucose-6-P translocator; pPGM, plastidic phospho-glucomutase; FAT, fatty acid transporter. Stresses such as drought and heat may affect the seed filling by influencing any of these or multiple processes to accelerate (as in heat) or disrupt (as in heat, drought) the seed filling.
